González-Domenech2012_MetabolicNetwork_iCG230 (BioModels MODEL1110130001): Cofactor Metabolism
Organism: Blattabacterium cuenoti
2 reactions and 2 genes.

- 5-Formyltetrahydrofolate + H+_H ⇌ H2O_H2O + 5,10-Methenyltetrahydrofolate in the cytosol. aminomethyltransferase (EC 2.1.2.10), encoded by BPLAN_447. PMID 19880743.
- 5-Formyltetrahydrofolate + ATP_C10H12N5O13P3 → ADP_C10H12N5O10P2 + 5,10-Methenyltetrahydrofolate + Phosphate_HO4P in the cytosol. _5-formethyltetrahydrofolate cyclo-ligase (EC 6.3.3.2), encoded by BPLAN_505. PMID 19880743.

Genes: BPLAN_447, BPLAN_505